Apoptotic Cells through a Ligase-Independent Function
SLI-1 Cbl Inhibits the Engulfment of Apoptotic Cells in C. elegans through a Ligase-Independent Function. Courtney Anderson, et al. PLoS Genet. 2012 Dec;8(12):e1003115. PMC3521709, F1

Proteins of the CED-10 Rac pathway are labeled in yellow. Proteins of the CED-1 pathway are labeled in green. C. elegans protein names are indicated above and their mammalian homologs below. The Wave Regulatory Complex (WRC) contains ABI-1, GEX-2, GEX-3, WVE-1 and NUO-3. The dashed arrow from CED-6 to CED-10 indicates that CED-1, CED-6 and CED-7 might also signal through CED-10 . The CED-1 pathway is required for engulfment only, whereas the CED-10 Rac pathway is required for both engulfment and DTC migration.

Automatic matches of the figure's words to Caenorhabditis elegans gene names (unchecked): ced-7, ced-2, abl-1, ced-5, ced-12, ced-1, ced-10, ced-6, dyn-1
